MGAT4B
Organism: Homo sapiens

Complexes listed under this subunit:
1. MGAT4B-SLC35A3 complex: MGAT4B, SLC35A3 [CORUM; PMID 25944901]
2. MGAT4B-SLC35A2(splice variant 1) complex: SLC35A2, MGAT4B [CORUM; PMID 25944901]